Regulon: YALI0_B14553g regulon (part 1 of 2)
Species: Yarrowia lipolytica CLIB122
Database: YEASTRACT+
Systematic name: YALI0_B14553g
Targets: 2251 genes: 0 with DNA binding evidence, 2251 with expression evidence, 0 with both
Sign: positive means that the factor raises the gene's expression

RNA-seq analysis - WT vs TF Deletion (indirect evidence; PMID 41042060). Strain PO1a. Condition: Grown in liquid YNB-GlcNAc medium (6.7 g/L yeast nitrogen base without amino acid, 1% GlcNAc) supplemented with 20 mg/L uracil at 30°C and collected at an OD600 of ~ 0.8. Transcription factor gene deletion. Genes negatively regulated (1172):
YALI0_A00110g, YALI0_A00176g, YALI0_A00352g, YALI0_A00374g, YALI0_A00660g, YALI0_A00935g, YALI0_A01023g, YALI0_A01331g, YALI0_A01441g, YALI0_A01452g, YALI0_A01760g, YALI0_A02068g, YALI0_A02090g, YALI0_A02244g, YALI0_A02266g, YALI0_A02288g, YALI0_A02409g, YALI0_A02453g, YALI0_A02541g, YALI0_A03399g, YALI0_A03949g, YALI0_A04521g, YALI0_A04609g, YALI0_A05357g, YALI0_A05885g,
YALI0_A05951g, YALI0_A06061g, YALI0_A06589g, YALI0_A06633g, YALI0_A07403g, YALI0_A07447g, YALI0_A07821g, YALI0_A07843g, YALI0_A07865g, YALI0_A07887g, YALI0_A08041g, YALI0_A08165g, YALI0_A08360g, YALI0_A08426g, YALI0_A08558g, YALI0_A09383g, YALI0_A09405g, YALI0_A09592g, YALI0_A09746g, YALI0_A09812g, YALI0_A10120g, YALI0_A10483g, YALI0_A10637g, YALI0_A10703g, YALI0_A10967g,
YALI0_A11099g, YALI0_A11473g, YALI0_A11561g, YALI0_A12001g, YALI0_A12111g, YALI0_A12573g, YALI0_A12705g, YALI0_A13079g, YALI0_A13497g, YALI0_A14212g, YALI0_A14256g, YALI0_A14366g, YALI0_A14476g, YALI0_A14498g, YALI0_A14564g, YALI0_A14608g, YALI0_A15103g, YALI0_A15125g, YALI0_A15169g, YALI0_A15378g, YALI0_A15488g, YALI0_A15774g, YALI0_A15906g, YALI0_A16038g, YALI0_A16214g,
YALI0_A16379g, YALI0_A17149g, YALI0_A17171g, YALI0_A17490g, YALI0_A17512g, YALI0_A17809g, YALI0_A17919g, YALI0_A18249g, YALI0_A18271g, YALI0_A18403g, YALI0_A18469g, YALI0_A18524g, YALI0_A18700g, YALI0_A18832g, YALI0_A19250g, YALI0_A19426g, YALI0_A19514g, YALI0_A19536g, YALI0_A19580g, YALI0_A19668g, YALI0_A19690g, YALI0_A19712g, YALI0_A19734g, YALI0_A19998g, YALI0_A20130g,
YALI0_A20152g, YALI0_A20174g, YALI0_A20207g, YALI0_A20273g, YALI0_A20372g, YALI0_A20438g, YALI0_A20548g, YALI0_A20570g, YALI0_A20636g, YALI0_A20790g, YALI0_A20812g, YALI0_A20834g, YALI0_A20944g, YALI0_A21120g, YALI0_A21439g, YALI0_B00154g, YALI0_B00616g, YALI0_B00660g, YALI0_B00814g, YALI0_B01188g, YALI0_B01342g, YALI0_B01430g, YALI0_B02024g, YALI0_B02266g, YALI0_B03146g,
YALI0_B03344g, YALI0_B03542g, YALI0_B03630g, YALI0_B03718g, YALI0_B03916g, YALI0_B04290g, YALI0_B04422g, YALI0_B04444g, YALI0_B04466g, YALI0_B04488g, YALI0_B04598g, YALI0_B05148g, YALI0_B05434g, YALI0_B05808g, YALI0_B06028g, YALI0_B06248g, YALI0_B06347g, YALI0_B06369g, YALI0_B06391g, YALI0_B06512g, YALI0_B06688g, YALI0_B07051g, YALI0_B07117g, YALI0_B07271g, YALI0_B07293g,
YALI0_B07381g, YALI0_B07601g, YALI0_B07755g, YALI0_B08052g, YALI0_B08096g, YALI0_B08118g, YALI0_B08140g, YALI0_B08184g, YALI0_B08228g, YALI0_B08360g, YALI0_B08558g, YALI0_B09009g, YALI0_B09031g, YALI0_B09251g, YALI0_B09361g, YALI0_B09383g, YALI0_B09581g, YALI0_B09955g, YALI0_B09977g, YALI0_B09991g, YALI0_B10021g, YALI0_B10109g, YALI0_B10153g, YALI0_B10241g, YALI0_B10340g,
YALI0_B10384g, YALI0_B10736g, YALI0_B10758g, YALI0_B10780g, YALI0_B10802g, YALI0_B10956g, YALI0_B11286g, YALI0_B11396g, YALI0_B11748g, YALI0_B11902g, YALI0_B12166g, YALI0_B12188g, YALI0_B12298g, YALI0_B12342g, YALI0_B12430g, YALI0_B12540g, YALI0_B12562g, YALI0_B12584g, YALI0_B12606g, YALI0_B12716g, YALI0_B12980g, YALI0_B13156g, YALI0_B13178g, YALI0_B13288g, YALI0_B13332g,
YALI0_B13354g, YALI0_B13376g, YALI0_B13508g, YALI0_B13662g, YALI0_B13750g, YALI0_B13838g, YALI0_B13904g, YALI0_B13992g, YALI0_B14179g, YALI0_B14201g, YALI0_B14443g, YALI0_B14487g, YALI0_B14509g, YALI0_B14553g, YALI0_B14597g, YALI0_B14685g, YALI0_B14927g, YALI0_B14949g, YALI0_B15037g, YALI0_B15081g, YALI0_B15180g, YALI0_B15246g, YALI0_B15290g, YALI0_B15312g, YALI0_B15334g,
YALI0_B15510g, YALI0_B15576g, YALI0_B16324g, YALI0_B16412g, YALI0_B16478g, YALI0_B16522g, YALI0_B16544g, YALI0_B16566g, YALI0_B16588g, YALI0_B16676g, YALI0_B16808g, YALI0_B16874g, YALI0_B17006g, YALI0_B17204g, YALI0_B17248g, YALI0_B17292g, YALI0_B17336g, YALI0_B17446g, YALI0_B17468g, YALI0_B17490g, YALI0_B17556g, YALI0_B17754g, YALI0_B17842g, YALI0_B17864g, YALI0_B17930g,
YALI0_B18172g, YALI0_B18194g, YALI0_B18260g, YALI0_B18348g, YALI0_B18414g, YALI0_B18524g, YALI0_B18656g, YALI0_B18759g, YALI0_B18788g, YALI0_B18942g, YALI0_B18986g, YALI0_B19096g, YALI0_B19184g, YALI0_B19228g, YALI0_B19338g, YALI0_B19448g, YALI0_B19470g, YALI0_B19492g, YALI0_B19602g, YALI0_B19624g, YALI0_B19756g, YALI0_B19866g, YALI0_B19910g, YALI0_B20064g, YALI0_B20196g,
YALI0_B20262g, YALI0_B20922g, YALI0_B21054g, YALI0_B21318g, YALI0_B21384g, YALI0_B21582g, YALI0_B21626g, YALI0_B21714g, YALI0_B21780g, YALI0_B21890g, YALI0_B22066g, YALI0_B22088g, YALI0_B22154g, YALI0_B22176g, YALI0_B22220g, YALI0_B22484g, YALI0_B22792g, YALI0_B22814g, YALI0_B23034g, YALI0_C00209g, YALI0_C00253g, YALI0_C00275g, YALI0_C00407g, YALI0_C00451g, YALI0_C00715g,
YALI0_C00869g, YALI0_C01067g, YALI0_C01089g, YALI0_C01485g, YALI0_C01738g, YALI0_C01925g, YALI0_C02057g, YALI0_C02255g, YALI0_C02409g, YALI0_C02585g, YALI0_C02607g, YALI0_C02805g, YALI0_C03025g, YALI0_C03135g, YALI0_C03179g, YALI0_C03564g, YALI0_C03608g, YALI0_C03696g, YALI0_C03806g, YALI0_C03828g, YALI0_C04026g, YALI0_C04048g, YALI0_C04136g, YALI0_C04158g, YALI0_C04301g,
YALI0_C04389g, YALI0_C04411g, YALI0_C04455g, YALI0_C04543g, YALI0_C04587g, YALI0_C04774g, YALI0_C04796g, YALI0_C04906g, YALI0_C05324g, YALI0_C05511g, YALI0_C05687g, YALI0_C05709g, YALI0_C05775g, YALI0_C05885g, YALI0_C05929g, YALI0_C05951g, YALI0_C06259g, YALI0_C06424g, YALI0_C06460g, YALI0_C06490g, YALI0_C06578g, YALI0_C06908g, YALI0_C07194g, YALI0_C07348g, YALI0_C07436g,
YALI0_C07546g, YALI0_C07634g, YALI0_C07777g, YALI0_C07975g, YALI0_C08220g, YALI0_C08228g, YALI0_C08371g, YALI0_C08591g, YALI0_C08833g, YALI0_C08855g, YALI0_C08960g, YALI0_C08965g, YALI0_C09240g, YALI0_C09614g, YALI0_C09680g, YALI0_C10208g, YALI0_C10450g, YALI0_C10626g, YALI0_C10670g, YALI0_C10901g, YALI0_C11165g, YALI0_C11583g, YALI0_C12034g, YALI0_C12364g, YALI0_C12408g,
YALI0_C12430g, YALI0_C12518g, YALI0_C12771g, YALI0_C13574g, YALI0_C13750g, YALI0_C14168g, YALI0_C14476g, YALI0_C14498g, YALI0_C14586g, YALI0_C14630g, YALI0_C14740g, YALI0_C14762g, YALI0_C14784g, YALI0_C14828g, YALI0_C15004g, YALI0_C15026g, YALI0_C15114g, YALI0_C15268g, YALI0_C15345g, YALI0_C15400g, YALI0_C15422g, YALI0_C15488g, YALI0_C15939g, YALI0_C16181g, YALI0_C16247g,
YALI0_C16500g, YALI0_C16863g, YALI0_C16951g, YALI0_C16995g, YALI0_C17303g, YALI0_C17369g, YALI0_C17545g, YALI0_C17655g, YALI0_C17831g, YALI0_C18263g, YALI0_C18293g, YALI0_C18491g, YALI0_C18623g, YALI0_C18997g, YALI0_C19151g, YALI0_C19338g, YALI0_C19558g, YALI0_C19580g, YALI0_C19712g, YALI0_C19800g, YALI0_C20053g, YALI0_C20207g, YALI0_C20265g, YALI0_C20471g, YALI0_C20647g,
YALI0_C20669g, YALI0_C20691g, YALI0_C20801g, YALI0_C20933g, YALI0_C21087g, YALI0_C21340g, YALI0_C21406g, YALI0_C21758g, YALI0_C21912g, YALI0_C22231g, YALI0_C22660g, YALI0_C22748g, YALI0_C22836g, YALI0_C23034g, YALI0_C23056g, YALI0_C23298g, YALI0_C23364g, YALI0_C23386g, YALI0_C23452g, YALI0_C23474g, YALI0_C23518g, YALI0_C23617g, YALI0_C23705g, YALI0_C23815g, YALI0_C23925g,
YALI0_C24079g, YALI0_C24354g, YALI0_D00132g, YALI0_D00176g, YALI0_D00297g, YALI0_D00319g, YALI0_D00473g, YALI0_D00627g, YALI0_D00781g, YALI0_D00825g, YALI0_D00979g, YALI0_D01001g, YALI0_D01023g, YALI0_D01045g, YALI0_D01111g, YALI0_D01221g, YALI0_D01419g, YALI0_D01441g, YALI0_D01463g, YALI0_D01694g, YALI0_D01716g, YALI0_D01738g, YALI0_D01760g, YALI0_D01936g, YALI0_D02167g,
YALI0_D02365g, YALI0_D02519g, YALI0_D02607g, YALI0_D02673g, YALI0_D02761g, YALI0_D02937g, YALI0_D03245g, YALI0_D03333g, YALI0_D03480g, YALI0_D03663g, YALI0_D03949g, YALI0_D03960g, YALI0_D04048g, YALI0_D04092g, YALI0_D04136g, YALI0_D04158g, YALI0_D04202g, YALI0_D04224g, YALI0_D04268g, YALI0_D04400g, YALI0_D04466g, YALI0_D04785g, YALI0_D04851g, YALI0_D04873g, YALI0_D05005g,
YALI0_D05041g, YALI0_D05379g, YALI0_D05401g, YALI0_D05665g, YALI0_D06149g, YALI0_D06193g, YALI0_D06435g, YALI0_D06479g, YALI0_D06864g, YALI0_D07150g, YALI0_D07370g, YALI0_D07480g, YALI0_D07502g, YALI0_D07524g, YALI0_D07546g, YALI0_D07656g, YALI0_D07744g, YALI0_D07810g, YALI0_D07986g, YALI0_D08206g, YALI0_D08360g, YALI0_D08756g, YALI0_D09042g, YALI0_D09185g, YALI0_D09295g,
YALI0_D09317g, YALI0_D09911g, YALI0_D10285g, YALI0_D10417g, YALI0_D10571g, YALI0_D10659g, YALI0_D10681g, YALI0_D10835g, YALI0_D10857g, YALI0_D10879g, YALI0_D10923g, YALI0_D10945g, YALI0_D11022g, YALI0_D11088g, YALI0_D11726g, YALI0_D11836g, YALI0_D12078g, YALI0_D12100g, YALI0_D12166g, YALI0_D12232g, YALI0_D12408g, YALI0_D12628g, YALI0_D12705g, YALI0_D13104g, YALI0_D13156g,
YALI0_D13530g, YALI0_D13552g, YALI0_D13574g, YALI0_D13618g, YALI0_D13640g, YALI0_D13662g, YALI0_D13904g, YALI0_D14300g, YALI0_D14366g, YALI0_D14498g, YALI0_D14872g, YALI0_D14916g, YALI0_D15026g, YALI0_D15070g, YALI0_D15136g, YALI0_D15334g, YALI0_D15378g, YALI0_D15422g, YALI0_D15488g, YALI0_D15532g, YALI0_D15906g, YALI0_D15928g, YALI0_D16137g, YALI0_D16181g, YALI0_D16247g,
YALI0_D16291g, YALI0_D16819g, YALI0_D16907g, YALI0_D17006g, YALI0_D17182g, YALI0_D17248g, YALI0_D17270g, YALI0_D17292g, YALI0_D17578g, YALI0_D17622g, YALI0_D17688g, YALI0_D17732g, YALI0_D17798g, YALI0_D17842g, YALI0_D17864g, YALI0_D17988g, YALI0_D18128g, YALI0_D18249g, YALI0_D18359g, YALI0_D18502g, YALI0_D18722g, YALI0_D18898g, YALI0_D19008g, YALI0_D19316g, YALI0_D19470g,
YALI0_D19492g, YALI0_D19602g, YALI0_D19866g, YALI0_D20152g, YALI0_D20196g, YALI0_D20306g, YALI0_D20394g, YALI0_D20416g, YALI0_D20548g, YALI0_D20680g, YALI0_D21010g, YALI0_D21032g, YALI0_D21604g, YALI0_D21725g, YALI0_D21769g, YALI0_D22154g, YALI0_D22286g, YALI0_D22660g, YALI0_D22825g, YALI0_D22869g, YALI0_D22913g, YALI0_D23221g, YALI0_D23265g, YALI0_D23386g, YALI0_D23441g,
YALI0_D23595g, YALI0_D23661g, YALI0_D23727g, YALI0_D23903g, YALI0_D23925g, YALI0_D24035g, YALI0_D24079g, YALI0_D24101g, YALI0_D24123g, YALI0_D24167g, YALI0_D24233g, YALI0_D24277g, YALI0_D24365g, YALI0_D25168g, YALI0_D25322g, YALI0_D25388g, YALI0_D25476g, YALI0_D25586g, YALI0_D25608g, YALI0_D25630g, YALI0_D25674g, YALI0_D25850g, YALI0_D25872g, YALI0_D25916g, YALI0_D25938g,
YALI0_D26125g, YALI0_D26147g, YALI0_D26235g, YALI0_D26323g, YALI0_D26389g, YALI0_D26411g, YALI0_D26730g, YALI0_D26818g, YALI0_D27060g, YALI0_D27148g, YALI0_D27170g, YALI0_D27258g, YALI0_E00176g, YALI0_E00286g, YALI0_E00418g, YALI0_E00528g, YALI0_E00726g, YALI0_E00748g, YALI0_E00792g, YALI0_E00968g, YALI0_E00990g, YALI0_E01210g, YALI0_E01232g, YALI0_E01298g, YALI0_E01386g,
YALI0_E01408g, YALI0_E01430g, YALI0_E01518g, YALI0_E01584g, YALI0_E01606g, YALI0_E01650g, YALI0_E01804g, YALI0_E02068g, YALI0_E02156g, YALI0_E02178g, YALI0_E02200g, YALI0_E02288g, YALI0_E02343g, YALI0_E02442g, YALI0_E02728g, YALI0_E02750g, YALI0_E03102g, YALI0_E03124g, YALI0_E03146g, YALI0_E03366g, YALI0_E03388g, YALI0_E03410g, YALI0_E03476g, YALI0_E03498g, YALI0_E03564g,
YALI0_E03674g, YALI0_E03872g, YALI0_E04114g, YALI0_E04169g, YALI0_E04224g, YALI0_E04268g, YALI0_E04334g, YALI0_E04356g, YALI0_E04378g, YALI0_E04400g, YALI0_E04488g, YALI0_E04532g, YALI0_E04554g, YALI0_E04620g, YALI0_E04675g, YALI0_E04961g, YALI0_E05071g, YALI0_E05203g, YALI0_E05357g, YALI0_E05423g, YALI0_E05665g, YALI0_E05819g, YALI0_E05929g, YALI0_E05951g, YALI0_E06105g,
YALI0_E06149g, YALI0_E06171g, YALI0_E06457g, YALI0_E06501g, YALI0_E06567g, YALI0_E06611g, YALI0_E06699g, YALI0_E06721g, YALI0_E06809g, YALI0_E06897g, YALI0_E06919g, YALI0_E07601g, YALI0_E07788g, YALI0_E07898g, YALI0_E07964g, YALI0_E08085g, YALI0_E08162g, YALI0_E08316g, YALI0_E08470g, YALI0_E08492g, YALI0_E08756g, YALI0_E08888g, YALI0_E08932g, YALI0_E08954g, YALI0_E09020g,
YALI0_E09042g, YALI0_E09086g, YALI0_E09306g, YALI0_E09757g, YALI0_E09889g, YALI0_E10087g, YALI0_E10329g, YALI0_E10505g, YALI0_E10593g, YALI0_E10659g, YALI0_E10747g, YALI0_E10879g, YALI0_E11187g, YALI0_E11319g, YALI0_E11385g, YALI0_E11429g, YALI0_E11539g, YALI0_E11825g, YALI0_E11847g, YALI0_E11869g, YALI0_E12023g, YALI0_E12089g, YALI0_E12111g, YALI0_E12155g, YALI0_E12287g,
YALI0_E12331g, YALI0_E12639g, YALI0_E12705g, YALI0_E12881g, YALI0_E13552g, YALI0_E13574g, YALI0_E13706g, YALI0_E13794g, YALI0_E14168g, YALI0_E14234g, YALI0_E14509g, YALI0_E14729g, YALI0_E14751g, YALI0_E14817g, YALI0_E14949g, YALI0_E14971g, YALI0_E15015g, YALI0_E15081g, YALI0_E15400g, YALI0_E15488g, YALI0_E15576g, YALI0_E15862g, YALI0_E16016g, YALI0_E16368g, YALI0_E16533g,
YALI0_E16577g, YALI0_E16819g, YALI0_E16841g, YALI0_E16929g, YALI0_E17127g, YALI0_E17193g, YALI0_E17479g, YALI0_E17589g, YALI0_E17611g, YALI0_E17655g, YALI0_E17677g, YALI0_E17743g, YALI0_E17787g, YALI0_E17853g, YALI0_E17963g, YALI0_E18007g, YALI0_E18304g, YALI0_E18326g, YALI0_E18348g, YALI0_E18612g, YALI0_E18700g, YALI0_E18832g, YALI0_E18920g, YALI0_E18942g, YALI0_E18964g,
YALI0_E19074g, YALI0_E19250g, YALI0_E19294g, YALI0_E19360g, YALI0_E19635g, YALI0_E20141g, YALI0_E20207g, YALI0_E20405g, YALI0_E20427g, YALI0_E20537g, YALI0_E20713g, YALI0_E20823g, YALI0_E20911g, YALI0_E20977g, YALI0_E20999g, YALI0_E21241g, YALI0_E21780g, YALI0_E22066g, YALI0_E22374g, YALI0_E22396g, YALI0_E22484g, YALI0_E22506g, YALI0_E22605g, YALI0_E22803g, YALI0_E22825g,
YALI0_E23023g, YALI0_E23287g, YALI0_E23342g, YALI0_E23430g, YALI0_E23452g, YALI0_E23474g, YALI0_E23606g, YALI0_E23628g, YALI0_E23793g, YALI0_E23859g, YALI0_E23925g, YALI0_E23969g, YALI0_E24277g, YALI0_E24673g, YALI0_E24849g, YALI0_E24937g, YALI0_E24959g, YALI0_E25201g, YALI0_E25223g, YALI0_E25652g, YALI0_E25674g, YALI0_E25762g, YALI0_E25845g, YALI0_E25982g, YALI0_E26081g,
YALI0_E26367g, YALI0_E26499g, YALI0_E26521g, YALI0_E26763g, YALI0_E27027g, YALI0_E27049g, YALI0_E27181g, YALI0_E27654g, YALI0_E27874g, YALI0_E27940g, YALI0_E28270g, YALI0_E28534g, YALI0_E28548g, YALI0_E28622g, YALI0_E28787g, YALI0_E28809g, YALI0_E28831g, YALI0_E28853g, YALI0_E28875g, YALI0_E29271g, YALI0_E29307g, YALI0_E29315g, YALI0_E29689g, YALI0_E29887g, YALI0_E29909g,
YALI0_E29931g, YALI0_E29997g, YALI0_E30305g, YALI0_E30349g, YALI0_E30415g, YALI0_E30657g, YALI0_E30767g, YALI0_E30921g, YALI0_E31108g, YALI0_E31130g, YALI0_E31218g, YALI0_E31240g, YALI0_E31262g, YALI0_E31273g, YALI0_E31537g, YALI0_E31559g, YALI0_E31581g, YALI0_E31603g, YALI0_E31669g, YALI0_E31977g, YALI0_E32065g, YALI0_E32285g, YALI0_E32329g, YALI0_E32417g, YALI0_E32571g,
YALI0_E32659g, YALI0_E32769g, YALI0_E32857g, YALI0_E33377g, YALI0_E33407g, YALI0_E33473g, YALI0_E33517g, YALI0_E33539g, YALI0_E33583g, YALI0_E33627g, YALI0_E33715g, YALI0_E33737g, YALI0_E33913g, YALI0_E34199g, YALI0_E34221g, YALI0_E34463g, YALI0_E34507g, YALI0_E34727g, YALI0_E34947g, YALI0_E35024g, YALI0_F00154g, YALI0_F00176g, YALI0_F00440g, YALI0_F00462g, YALI0_F00484g,
YALI0_F00528g, YALI0_F00550g, YALI0_F00594g, YALI0_F00704g, YALI0_F00858g, YALI0_F00990g, YALI0_F01056g, YALI0_F01122g, YALI0_F01254g, YALI0_F01430g, YALI0_F01452g, YALI0_F01518g, YALI0_F01672g, YALI0_F01815g, YALI0_F01925g, YALI0_F01947g, YALI0_F02057g, YALI0_F02299g, YALI0_F02343g, YALI0_F02365g, YALI0_F02387g, YALI0_F02409g, YALI0_F02629g, YALI0_F03113g, YALI0_F03135g,
YALI0_F03157g, YALI0_F03322g, YALI0_F03432g, YALI0_F03498g, YALI0_F03707g, YALI0_F03795g, YALI0_F03883g, YALI0_F03971g, YALI0_F04037g, YALI0_F04095g, YALI0_F04356g, YALI0_F04378g, YALI0_F04576g, YALI0_F04598g, YALI0_F04620g, YALI0_F04686g, YALI0_F04796g, YALI0_F04818g, YALI0_F05016g, YALI0_F05236g, YALI0_F05588g, YALI0_F05786g, YALI0_F06094g, YALI0_F06248g, YALI0_F06270g,
YALI0_F06336g, YALI0_F06358g, YALI0_F06380g, YALI0_F06424g, YALI0_F06776g, YALI0_F06826g, YALI0_F06974g, YALI0_F07040g, YALI0_F07128g, YALI0_F07337g, YALI0_F07535g, YALI0_F08063g, YALI0_F08085g, YALI0_F08107g, YALI0_F08129g, YALI0_F08165g, YALI0_F08283g, YALI0_F08327g, YALI0_F08349g, YALI0_F08723g, YALI0_F08789g, YALI0_F08811g, YALI0_F08855g, YALI0_F08987g, YALI0_F09141g,
YALI0_F09185g, YALI0_F09449g, YALI0_F09691g, YALI0_F10461g, YALI0_F10549g, YALI0_F10824g, YALI0_F11011g, YALI0_F11319g, YALI0_F11385g, YALI0_F11407g, YALI0_F11539g, YALI0_F12089g, YALI0_F12243g, YALI0_F12331g, YALI0_F12397g, YALI0_F13321g, YALI0_F13497g, YALI0_F13607g, YALI0_F14003g, YALI0_F14025g, YALI0_F14135g, YALI0_F14223g, YALI0_F14553g, YALI0_F14685g, YALI0_F14817g,
YALI0_F15147g, YALI0_F15609g, YALI0_F15697g, YALI0_F15763g, YALI0_F15807g, YALI0_F15895g, YALI0_F16159g, YALI0_F16291g, YALI0_F16511g, YALI0_F16599g, YALI0_F16665g, YALI0_F16687g, YALI0_F16918g, YALI0_F16962g, YALI0_F17116g, YALI0_F17226g, YALI0_F17336g, YALI0_F17490g, YALI0_F17754g, YALI0_F17886g, YALI0_F18084g, YALI0_F18788g, YALI0_F18876g, YALI0_F18920g, YALI0_F19096g,
YALI0_F19316g, YALI0_F19448g, YALI0_F19536g, YALI0_F19690g, YALI0_F19822g, YALI0_F19844g, YALI0_F19888g, YALI0_F20614g, YALI0_F20658g, YALI0_F20834g, YALI0_F21241g, YALI0_F21428g, YALI0_F21450g, YALI0_F21835g, YALI0_F21857g, YALI0_F21923g, YALI0_F22033g, YALI0_F22297g, YALI0_F22495g, YALI0_F22825g, YALI0_F22847g, YALI0_F23177g, YALI0_F23221g, YALI0_F23353g, YALI0_F23507g,
YALI0_F23859g, YALI0_F23903g, YALI0_F24145g, YALI0_F24167g, YALI0_F24585g, YALI0_F24717g, YALI0_F24981g, YALI0_F25069g, YALI0_F25091g, YALI0_F25465g, YALI0_F25575g, YALI0_F25597g, YALI0_F25685g, YALI0_F25707g, YALI0_F25795g, YALI0_F25839g, YALI0_F25861g, YALI0_F26059g, YALI0_F26301g, YALI0_F26323g, YALI0_F26455g, YALI0_F26499g, YALI0_F26543g, YALI0_F26565g, YALI0_F26785g,
YALI0_F26917g, YALI0_F26983g, YALI0_F27027g, YALI0_F27093g, YALI0_F27181g, YALI0_F27203g, YALI0_F27225g, YALI0_F27445g, YALI0_F27687g, YALI0_F27731g, YALI0_F27753g, YALI0_F27885g, YALI0_F28193g, YALI0_F28479g, YALI0_F28501g, YALI0_F28523g, YALI0_F28589g, YALI0_F28677g, YALI0_F28699g, YALI0_F29205g, YALI0_F29227g, YALI0_F29249g, YALI0_F29337g, YALI0_F29381g, YALI0_F29645g,
